Regulon: CpxR regulon
Organism: Escherichia coli K-12 MG1655
Source: RegulonDB 14.5 (part 1 of 2)
Regulator type: transcription factor
Targets: 129 genes (76 activated, 53 repressed, 0 both)
Sequences: binding site in capitals, flanks in lower case
The regulatory protein CpxR appears to control at least 100 operons . Some of these operons are involved in cellular functions, such as "conjugative plasmid gene expression" (cpx) , the envelope stress response system, pilus assembly, secretion, motility and chemotaxis, adherence, biofilm development, multidrug resistance and efflux , and the copper-responsive regulatory system , among others. In pathogenic bacteria it controls genes involved in invasion of host cells . Sometimes, CpxR acts to modulate the action of the main activators or repressors of some promoters . CpxR is the response regulator in the two-component regulatory system comprised of CpxR and CpxA .
Encoded by: cpxR
Also called: YiiA; CpxR; CpxR response regulator
Active forms: CpxR, CpxR-phosphorylated

Regulated transcription units and genes:
- csgDEFG (promoter csgDp1, sigma70): csgD, DNA-binding transcriptional dual regulator CsgD; csgE, curli assembly component CsgE; csgF, curli assembly component CsgF; csgG, curli secretion channel
    repressor when phosphorylated, site accgaaatatTTTTTATATGCATTAttagtaagtt at -186.0 from the transcription start; strong evidence (a person inferred or reviewed a computer inference of sequence function based on similarity to a consensus sequence.; binding of purified proteins; gene expression analysis). PMID 20466769
    repressor when phosphorylated, site ttttttatatGCATTATTAGTAAgttatcacca at -178.0 from the transcription start; strong evidence (a person inferred or reviewed a computer inference of sequence function based on similarity to a consensus sequence.; binding of purified proteins; gene expression analysis). PMID 20466769
    repressor when phosphorylated, site cattattagtAAGTTATCACCATTTgtatgatttt at -166.0 from the transcription start; strong evidence (a person inferred or reviewed a computer inference of sequence function based on similarity to a consensus sequence.; binding of purified proteins; gene expression analysis). PMID 20466769
    repressor when phosphorylated, site gtatgattttTTAAAATTGTGCAATaaaaaccaaa at -141.0 from the transcription start; strong evidence (a person inferred or reviewed a computer inference of sequence function based on similarity to a consensus sequence.; binding of purified proteins; gene expression analysis). PMID 20466769
    repressor when phosphorylated, site taaaattgtgCAATAAAAACCAAATGtacaactttt at -129.5 from the transcription start; strong evidence (a person inferred or reviewed a computer inference of sequence function based on similarity to a consensus sequence.; binding of purified proteins; gene expression analysis). PMID 20466769
    repressor when phosphorylated, site aatgtacaacTTTTCTATCATTTCtaaacttaat at -108.5 from the transcription start; strong evidence (a person inferred or reviewed a computer inference of sequence function based on similarity to a consensus sequence.; binding of purified proteins; gene expression analysis). PMID 20466769
    repressor when phosphorylated, site tctatcatttCTAAACTTAATAAAaccttaaggt at -95.5 from the transcription start; strong evidence (a person inferred or reviewed a computer inference of sequence function based on similarity to a consensus sequence.; binding of purified proteins; gene expression analysis). PMID 20466769
    repressor when phosphorylated, site aaaccttaagGTTAACATTTTAATataacgagtt at -73.5 from the transcription start; strong evidence (a person inferred or reviewed a computer inference of sequence function based on similarity to a consensus sequence.; binding of purified proteins; gene expression analysis). PMID 20466769
    repressor when phosphorylated, site agttacatttAGTTACATGTTTAACacttgattta at -43.0 from the transcription start; strong evidence (a person inferred or reviewed a computer inference of sequence function based on similarity to a consensus sequence.; binding of purified proteins; gene expression analysis). PMID 20466769
    repressor when phosphorylated, site acttttctatCATTTCTAAACTTAAtaaaacctta at -100.0 from the transcription start; strong evidence (a person inferred or reviewed a computer inference of sequence function based on similarity to a consensus sequence.; binding of purified proteins; gene expression analysis). PMID 15743952, 20466769
    repressor when phosphorylated, site aatataacgaGTTACATTTAGTTACatgtttaaca at -52.0 from the transcription start; strong evidence (a person inferred or reviewed a computer inference of sequence function based on similarity to a consensus sequence.; binding of purified proteins; gene expression analysis). PMID 11717281, 15743952
    repressor when phosphorylated, site taacgagttaCATTTAGTTACATGTttaacacttg at -48.0 from the transcription start; strong evidence (a person inferred or reviewed a computer inference of sequence function based on similarity to a consensus sequence.; binding of purified proteins; gene expression analysis). PMID 15743952
    repressor when phosphorylated, site aacacttgatTTAAGATTTGTAATggctagattg at -21.5 from the transcription start; strong evidence (a person inferred or reviewed a computer inference of sequence function based on similarity to a consensus sequence.; binding of purified proteins; gene expression analysis). PMID 15743952, 20466769
    repressor when phosphorylated, site tggctagattGAAATCAGATGTAATccattagttt at 3.0 from the transcription start; strong evidence (a person inferred or reviewed a computer inference of sequence function based on similarity to a consensus sequence.; binding of purified proteins; gene expression analysis). PMID 15743952
- csgBAC (promoter csgBp, sigma70): csgB, curlin, minor subunit; csgA, curlin; csgC, curlin chaperone
    repressor when phosphorylated, site gtgttaaacaTGTAACTAAATGTAActcgttatat at -464.0 from the transcription start; strong evidence (a person inferred or reviewed a computer inference of sequence function based on similarity to a consensus sequence.; binding of purified proteins; gene expression analysis). PMID 11717281
    repressor when phosphorylated, site cacacctccgTGGACAATTTTTTACtgcaaaaaga at -255.0 from the transcription start; weak evidence (a person inferred or reviewed a computer inference of sequence function based on similarity to a consensus sequence.). PMID 11953442
    repressor when phosphorylated, site actttccatcGTAACGCAGCGTTAAcaaaatacag at 8.0 from the transcription start; strong evidence (a person inferred or reviewed a computer inference of sequence function based on similarity to a consensus sequence.; binding of purified proteins; automated inference based on similarity to consensus sequences; gene expression analysis). PMID 11717281, 11953442
- acrD (promoter acrDp2, sigma54): acrD, multidrug efflux pump RND permease AcrD
    activator when phosphorylated, site ggttcagtatAAAAGGGCATGATAATTtacattaact at -66.0 from the transcription start; strong evidence (binding of purified proteins; inferred by curator; gene expression analysis). PMID 15686558
    activator when phosphorylated, site tcctactgacCAAAGAATACTTGcacttaaggt at -98.0 from the transcription start; strong evidence (binding of purified proteins; inferred by curator). PMID 15686558
    activator when phosphorylated, site ggagggtgagGAAAGTCAGTTAATGTAAtgcctcctac at -127.5 from the transcription start; strong evidence (binding of purified proteins; inferred by curator; gene expression analysis). PMID 15686558
- mdtABCD-baeSR (promoter mdtAp, sigma38): mdtA, multidrug efflux pump membrane fusion protein MdtA; mdtB, multidrug efflux pump RND permease subunit MdtB; mdtC, multidrug efflux pump RND permease subunit MdtC; mdtD, putative multidrug efflux pump MdtD; baeS, sensor histidine kinase BaeS; baeR, DNA-binding transcriptional activator BaeR
    activator when phosphorylated, site atgtgcccgtCATTCAGACGATTCcagacagtgt at -66.5 from the transcription start; strong evidence (binding of purified proteins; inferred by curator; gene expression analysis). PMID 15686558
    activator when phosphorylated, site cagtctatcgCTAACGCGTAGATAAAatagtttcct at -128.5 from the transcription start; strong evidence (binding of purified proteins; inferred by curator; gene expression analysis). PMID 15686558
- dsbC (promoter dsbCp, sigma24): dsbC, protein disulfide isomerase DsbC
    activator when phosphorylated, site tgccgttaggTGAAGAGGCGGTTTActggctggaa at -357.5 from the transcription start; weak evidence (a person inferred or reviewed a computer inference of sequence function based on similarity to a consensus sequence.; gene expression analysis). PMID 11274153
    activator when phosphorylated, site cgggtcattgGTAAAGGCAACAAAgagcgtctgg at -391.5 from the transcription start; weak evidence (a person inferred or reviewed a computer inference of sequence function based on similarity to a consensus sequence.; gene expression analysis). PMID 11274153
- yidQ (promoter yidQp, sigma24): yidQ, DUF1375 domain-containing putative lipoprotein YidQ
    activator when phosphorylated, site tagcagaacgGTAAAGCGGGGATAAAtcaaagttac at -143.5 from the transcription start; weak evidence (a person inferred or reviewed a computer inference of sequence function based on similarity to a consensus sequence.; gene expression analysis). PMID 11274153
    activator when phosphorylated, site tttctaagtgGTTAAACAAACGGTCAAatccaatagc at -176.0 from the transcription start; weak evidence (a person inferred or reviewed a computer inference of sequence function based on similarity to a consensus sequence.; gene expression analysis). PMID 11274153
    activator when phosphorylated, site tagcaatgcgGTAATGGTTTTCGTCTAccagttcaac at -254.0 from the transcription start; weak evidence (a person inferred or reviewed a computer inference of sequence function based on similarity to a consensus sequence.; gene expression analysis). PMID 11274153
- sbmA-yaiW (promoter sbmAp, sigma24): sbmA, peptide antibiotic/peptide nucleic acid transporter; yaiW, surface-exposed outer membrane lipoprotein
    activator when phosphorylated, site tgttaaaaacGTAACGGCGCGTAAAcacgatcttt at -159.0 from the transcription start; weak evidence (automated inference based on similarity to consensus sequences; gene expression analysis; quantitative reverse transcription polymerase chain reaction evidence). PMID 23564175, 36069452
- yjfN: yjfN, protease activator YjfN
    activator when phosphorylated; weak evidence (a person inferred or reviewed a computer inference of sequence function based on similarity to a consensus sequence.; gene expression analysis). PMID 23564175
- yqaE (promoter yqaEp): yqaE, Pmp3 family protein YqaE
    activator when phosphorylated, site cctcagcagcGTAAATGAGAGTAAAagcgtaagct at -48.0 from the transcription start; strong evidence (automated inference based on similarity to consensus sequences; binding of purified proteins; a person inferred or reviewed a computer inference of sequence function based on similarity to a consensus sequence.; gene expression analysis). PMID 23564175, 25246476, 25422305
- slt (promoter sltp7, sigma32): slt, soluble lytic murein transglycosylase
    activator when phosphorylated, site aaaagtgtccGTAACGTGGCGTAAAcggcaatgac at -52.0 from the transcription start; strong evidence (automated inference based on similarity to consensus sequences; a person inferred or reviewed a computer inference of sequence function based on similarity to a consensus sequence.; binding of purified proteins; gene expression analysis; inferred from genetic interaction; quantitative reverse transcription polymerase chain reaction evidence). PMID 23564175, 25422305, 36069452
- marRAB (promoter marRp, sigma70): marR, DNA-binding transcriptional repressor MarR; marA, DNA-binding transcriptional dual regulator MarA; marB, multiple antibiotic resistance protein MarB
    activator when phosphorylated, site attcattcatTTGACTTATACTTGCctgggcaata at -29.0 from the transcription start; strong evidence (a person inferred or reviewed a computer inference of sequence function based on similarity to a consensus sequence.; binding of purified proteins; gene expression analysis). PMID 25294881
- cyaR (promoter cyaRp, sigma70): cyaR, small regulatory RNA CyaR
    repressor when phosphorylated; strong evidence (binding of purified proteins; gene expression analysis). PMID 25246476
- rprA (promoter rprAp): rprA, small regulatory RNA RprA
    activator when phosphorylated; strong evidence (binding of purified proteins; gene expression analysis). PMID 25246476
- ldtD (promoter ldtDp): ldtD, L,D-transpeptidase LdtD
    activator when phosphorylated, site gatttgcgccGCAACTCCCTGAAACgcttccagga at -192.0 from the transcription start; strong evidence (a person inferred or reviewed a computer inference of sequence function based on similarity to a consensus sequence.; binding of purified proteins; gene expression analysis). PMID 23564175, 25422305
- cyaR (promoter cyaRp2, sigma24): cyaR, small regulatory RNA CyaR
    repressor when phosphorylated; strong evidence (binding of purified proteins; gene expression analysis). PMID 25246476
- cyaR (promoter cyaRp3, sigma38): cyaR, small regulatory RNA CyaR
    repressor when phosphorylated; strong evidence (binding of purified proteins; gene expression analysis). PMID 25246476
- rpoH (promoter rpoHp2, sigma38): rpoH, RNA polymerase sigma factor RpoH
    activator when phosphorylated; weak evidence (gene expression analysis). PMID 16952953
- csgBAC (promoter csgBp2, sigma38): csgB, curlin, minor subunit; csgA, curlin; csgC, curlin chaperone
    repressor when phosphorylated, site cacacctccgTGGACAATTTTTTACtgcaaaaaga at -255.0 from the transcription start; weak evidence (a person inferred or reviewed a computer inference of sequence function based on similarity to a consensus sequence.). PMID 11953442
    repressor when phosphorylated, site gtgttaaacaTGTAACTAAATGTAActcgttatat at -464.0 from the transcription start; strong evidence (a person inferred or reviewed a computer inference of sequence function based on similarity to a consensus sequence.; binding of purified proteins; gene expression analysis). PMID 11717281
    repressor when phosphorylated, site actttccatcGTAACGCAGCGTTAAcaaaatacag at 8.0 from the transcription start; strong evidence (a person inferred or reviewed a computer inference of sequence function based on similarity to a consensus sequence.; binding of purified proteins; automated inference based on similarity to consensus sequences; gene expression analysis). PMID 11717281, 11953442
- ompF (promoter ompFp2, sigma38): ompF, outer membrane porin F
    repressor when phosphorylated, site ttccttaaatTTTACTTTTGGTTACatattttttc at -93.0 from the transcription start; strong evidence (automated inference based on similarity to consensus sequences; binding of purified proteins; gene expression analysis). PMID 16077119, 23564175
    repressor when phosphorylated, site catattttttCTTTTTGAAACCAAATctttatcttt at -68.5 from the transcription start; strong evidence (automated inference based on similarity to consensus sequences; binding of purified proteins; gene expression analysis). PMID 16077119, 23564175
    repressor when phosphorylated, site cgatcatcctGTTACGGAATATTACattgcaacat at -373.0 from the transcription start; strong evidence (automated inference based on similarity to consensus sequences; binding of purified proteins; gene expression analysis). PMID 16077119, 23564175
    repressor when phosphorylated, site tttctgtcaaGTTATCTGTTTGTTAAgtcaagcaat at -429.5 from the transcription start; strong evidence (automated inference based on similarity to consensus sequences; binding of purified proteins; gene expression analysis). PMID 16077119, 23564175
- csgDEFG (promoter csgDp3, sigma38): csgD, DNA-binding transcriptional dual regulator CsgD; csgE, curli assembly component CsgE; csgF, curli assembly component CsgF; csgG, curli secretion channel
    repressor when phosphorylated, site agttacatttAGTTACATGTTTAACacttgattta at -43.0 from the transcription start; strong evidence (a person inferred or reviewed a computer inference of sequence function based on similarity to a consensus sequence.; binding of purified proteins; gene expression analysis). PMID 20466769
    repressor when phosphorylated, site aaaccttaagGTTAACATTTTAATataacgagtt at -73.5 from the transcription start; strong evidence (a person inferred or reviewed a computer inference of sequence function based on similarity to a consensus sequence.; binding of purified proteins; gene expression analysis). PMID 20466769
    repressor when phosphorylated, site tctatcatttCTAAACTTAATAAAaccttaaggt at -95.5 from the transcription start; strong evidence (a person inferred or reviewed a computer inference of sequence function based on similarity to a consensus sequence.; binding of purified proteins; gene expression analysis). PMID 20466769
    repressor when phosphorylated, site aatgtacaacTTTTCTATCATTTCtaaacttaat at -108.5 from the transcription start; strong evidence (a person inferred or reviewed a computer inference of sequence function based on similarity to a consensus sequence.; binding of purified proteins; gene expression analysis). PMID 20466769
    repressor when phosphorylated, site taaaattgtgCAATAAAAACCAAATGtacaactttt at -129.5 from the transcription start; strong evidence (a person inferred or reviewed a computer inference of sequence function based on similarity to a consensus sequence.; binding of purified proteins; gene expression analysis). PMID 20466769
    repressor when phosphorylated, site gtatgattttTTAAAATTGTGCAATaaaaaccaaa at -141.0 from the transcription start; strong evidence (a person inferred or reviewed a computer inference of sequence function based on similarity to a consensus sequence.; binding of purified proteins; gene expression analysis). PMID 20466769
    repressor when phosphorylated, site cattattagtAAGTTATCACCATTTgtatgatttt at -166.0 from the transcription start; strong evidence (a person inferred or reviewed a computer inference of sequence function based on similarity to a consensus sequence.; binding of purified proteins; gene expression analysis). PMID 20466769
    repressor when phosphorylated, site ttttttatatGCATTATTAGTAAgttatcacca at -178.0 from the transcription start; strong evidence (a person inferred or reviewed a computer inference of sequence function based on similarity to a consensus sequence.; binding of purified proteins; gene expression analysis). PMID 20466769
    repressor when phosphorylated, site accgaaatatTTTTTATATGCATTAttagtaagtt at -186.0 from the transcription start; strong evidence (a person inferred or reviewed a computer inference of sequence function based on similarity to a consensus sequence.; binding of purified proteins; gene expression analysis). PMID 20466769
    repressor when phosphorylated, site tggctagattGAAATCAGATGTAATccattagttt at 3.0 from the transcription start; strong evidence (a person inferred or reviewed a computer inference of sequence function based on similarity to a consensus sequence.; binding of purified proteins; gene expression analysis). PMID 15743952
    repressor when phosphorylated, site aacacttgatTTAAGATTTGTAATggctagattg at -21.5 from the transcription start; strong evidence (a person inferred or reviewed a computer inference of sequence function based on similarity to a consensus sequence.; binding of purified proteins; gene expression analysis). PMID 15743952, 20466769
    repressor when phosphorylated, site taacgagttaCATTTAGTTACATGTttaacacttg at -48.0 from the transcription start; strong evidence (a person inferred or reviewed a computer inference of sequence function based on similarity to a consensus sequence.; binding of purified proteins; gene expression analysis). PMID 15743952
    repressor when phosphorylated, site aatataacgaGTTACATTTAGTTACatgtttaaca at -52.0 from the transcription start; strong evidence (a person inferred or reviewed a computer inference of sequence function based on similarity to a consensus sequence.; binding of purified proteins; gene expression analysis). PMID 11717281, 15743952
    repressor when phosphorylated, site acttttctatCATTTCTAAACTTAAtaaaacctta at -100.0 from the transcription start; strong evidence (a person inferred or reviewed a computer inference of sequence function based on similarity to a consensus sequence.; binding of purified proteins; gene expression analysis). PMID 15743952, 20466769
- cpxRA (promoter cpxRp2, sigma38): cpxR, DNA-binding transcriptional dual regulator CpxR; cpxA, sensor histidine kinase CpxA
    activator when phosphorylated, site gtcagggggtGTAAAACAACGTAAAgtcatggatt at -47.0 from the transcription start; confirmed evidence (a person inferred or reviewed a computer inference of sequence function based on similarity to a consensus sequence.; binding of purified proteins; chip-exo evidence used in manual assertion; gene expression analysis; high-throughput rna-seq evidence). PMID 10542180, 23564175, 33172971, 16861804, 9159398
    activator when phosphorylated, site gattcaggctGCAAACATGCGTCAGggggtgtaaa at -67.0 from the transcription start; strong evidence (a person inferred or reviewed a computer inference of sequence function based on similarity to a consensus sequence.; chip-exo evidence used in manual assertion; gene expression analysis; high-throughput rna-seq evidence). PMID 10542180, 23564175, 33172971
- sdhC: sdhC, succinate:quinone oxidoreductase, membrane protein SdhC
    repressor when phosphorylated, site gacgtctccaGGTAACAGAAAGTTAAcctctgtgcc at -62.0 from the first gene; weak evidence (a person inferred or reviewed a computer inference of sequence function based on similarity to a consensus sequence.; gene expression analysis). PMID 35154019
- nuoA: nuoA, NADH:quinone oxidoreductase subunit A
    repressor when phosphorylated; weak evidence (gene expression analysis). PMID 35154019
- carAB: carA, carbamoyl-phosphate synthetase small subunit; carB, carbamoyl-phosphate synthetase large subunit
    activator when phosphorylated, site ggtaagcagaTTTGCATTGATTTACgtcatcattg at -65.0 from the first gene; weak evidence (automated inference based on similarity to consensus sequences; electrophoretic mobility shift assay with purified protein evidence; quantitative reverse transcription polymerase chain reaction evidence). PMID 36069452
- glsA: glsA, glutaminase 1
    repressor when phosphorylated, site aaccaggcggGTAAAAGTCCGTAAAgattaaaaaa at -164.0 from the first gene; weak evidence (automated inference based on similarity to consensus sequences; quantitative reverse transcription polymerase chain reaction evidence). PMID 36069452
- metC: metC, cystathionine β-lyase / L-cysteine desulfhydrase / alanine racemase
    activator when phosphorylated, site ctgccgtaccTTTGCTTTCTTTTCCttgcgtttac at -143.0 from the first gene; weak evidence (automated inference based on similarity to consensus sequences; quantitative reverse transcription polymerase chain reaction evidence). PMID 36069452
- edd: edd, phosphogluconate dehydratase
    activator when phosphorylated, site gcgcttatccTTTATGGTTATTTTACcggtaacatg at -211.5 from the first gene; weak evidence (automated inference based on similarity to consensus sequences; quantitative reverse transcription polymerase chain reaction evidence). PMID 36069452
- epmB: epmB, lysine 2,3-aminomutase
    activator when phosphorylated, site atgcctggccTTTACCCGGTTTTACgaattcactc at -136.0 from the first gene; weak evidence (automated inference based on similarity to consensus sequences; quantitative reverse transcription polymerase chain reaction evidence). PMID 36069452
- yhdW: yhdW, putative ABC transporter periplasmic binding protein YhdW
    repressor when phosphorylated, site attctgcttaGTAAAACACGCGTAAAtattttgcgc at -217.5 from the first gene; weak evidence (automated inference based on similarity to consensus sequences; quantitative reverse transcription polymerase chain reaction evidence). PMID 36069452
- fdnG: fdnG, formate dehydrogenase N subunit α
    activator when phosphorylated, site tcctcgcgcaGTAATACCCCTGAAAAaagaggaaag at -20.5 from the first gene; weak evidence (automated inference based on similarity to consensus sequences; electrophoretic mobility shift assay with purified protein evidence; quantitative reverse transcription polymerase chain reaction evidence). PMID 36069452
- yddG: yddG, amino acid exporter YddG
    activator when phosphorylated, site ctttcctcttTTTTCAGGGGTATTACtgcgcgagga at -211.5 from the first gene; weak evidence (automated inference based on similarity to consensus sequences; electrophoretic mobility shift assay with purified protein evidence; quantitative reverse transcription polymerase chain reaction evidence). PMID 36069452
- hcp: hcp, protein S-nitrosylase
    activator when phosphorylated, site gggatgtgtgGTAAAACGGCGGAAActtctgacct at 83.0 from the first gene; weak evidence (automated inference based on similarity to consensus sequences; quantitative reverse transcription polymerase chain reaction evidence). PMID 36069452
- appC: appC, cytochrome bd-II subunit 1
    repressor when phosphorylated, site ctgcaccgacGTAAAAAGACGGTAAGtatcgctttc at -129.5 from the first gene; weak evidence (automated inference based on similarity to consensus sequences; quantitative reverse transcription polymerase chain reaction evidence). PMID 36069452
- atpI: atpI, ATP synthase accessory factor AtpI
    activator when phosphorylated, site atcaccagtgTTTACGCGTTATTTACagtttttcat at -222.5 from the first gene; weak evidence (automated inference based on similarity to consensus sequences; quantitative reverse transcription polymerase chain reaction evidence). PMID 36069452
- frc: frc, formyl-CoA transferase
    activator when phosphorylated, site ctgacaggcaGTATATTGAGGTAAAggatttaact at -493.0 from the first gene; weak evidence (automated inference based on similarity to consensus sequences; quantitative reverse transcription polymerase chain reaction evidence). PMID 36069452
- atpB: atpB, ATP synthase Fo complex subunit a
    activator when phosphorylated, site atcaccagtgTTTACGCGTTATTTACagtttttcat at -611.5 from the first gene; weak evidence (automated inference based on similarity to consensus sequences; quantitative reverse transcription polymerase chain reaction evidence). PMID 36069452
- acs: acs, acetyl-CoA synthetase (AMP-forming)
    repressor when phosphorylated, site ttaatcaattGTAAGTGCATGTAAAataccacttt at -242.0 from the first gene; weak evidence (automated inference based on similarity to consensus sequences; electrophoretic mobility shift assay with purified protein evidence; quantitative reverse transcription polymerase chain reaction evidence). PMID 36069452
- chaA: chaA, Na+/K+:H+ antiporter ChaA
    activator when phosphorylated, site cgacagcgggGTAAAAATTCGTAAAatgttaccga at -95.0 from the first gene; weak evidence (automated inference based on similarity to consensus sequences; electrophoretic mobility shift assay with purified protein evidence; quantitative reverse transcription polymerase chain reaction evidence). PMID 36069452
- chaB: chaB, putative cation transport regulator ChaB
    repressor when phosphorylated, site tcggtaacatTTTACGAATTTTTACcccgctgtcg at -175.0 from the first gene; weak evidence (automated inference based on similarity to consensus sequences; electrophoretic mobility shift assay with purified protein evidence; quantitative reverse transcription polymerase chain reaction evidence). PMID 36069452
- xylE: xylE, D-xylose:H+ symporter
    repressor when phosphorylated, site aagacattacGTAAACGCATTGTAAAaaatgataat at -89.5 from the first gene; weak evidence (automated inference based on similarity to consensus sequences; electrophoretic mobility shift assay with purified protein evidence; quantitative reverse transcription polymerase chain reaction evidence). PMID 36069452
- focA: focA, formate channel FocA
    activator when phosphorylated, site aatgccccgcTTTACATATATTTGCattaataaaa at -323.0 from the first gene; weak evidence (automated inference based on similarity to consensus sequences; quantitative reverse transcription polymerase chain reaction evidence). PMID 36069452
- focA-pflB (promoter focAp2, sigma70): focA, formate channel FocA; pflB, pyruvate formate-lyase
    activator when phosphorylated, site taatcaaataTTTACTCCGTATTTGCataaaaacca at -87.5 from the transcription start; weak evidence (automated inference based on similarity to consensus sequences; quantitative reverse transcription polymerase chain reaction evidence). PMID 36069452
- ydeE: ydeE, dipeptide exporter
    repressor when phosphorylated, site cttagctgaaTTTACTTTTCTTTAACagttgattcg at -138.5 from the first gene; weak evidence (automated inference based on similarity to consensus sequences; quantitative reverse transcription polymerase chain reaction evidence). PMID 36069452
- eamA: eamA, cysteine/O-acetylserine exporter EamA
    repressor when phosphorylated, site cgaatcaactGTTAAAGAAAAGTAAAttcagctaag at -56.5 from the first gene; weak evidence (automated inference based on similarity to consensus sequences; quantitative reverse transcription polymerase chain reaction evidence). PMID 36069452
